Pathway figure: Targeting transforming growth factor‐B signalling for cancer prevention and intervention: Recent advances in developing small molecules of natural origin
Paper: Targeting transforming growth factor‐β signalling for cancer prevention and intervention: Recent advances in developing small molecules of natural origin. Devesh Tewari, et al. Clin Transl Med. 2022 Apr;12(4):e795. PMC8982327, F1
Text mining of the figure suggests these Homo sapiens genes: XIAP, SMAD4, SMAD2, SMAD3, MTOR

Caption: Figure showing molecular pathways involving the transforming growth factor‐β (TGF‐β) role in cancer. The TGF‐β signalling pathway regulates embryogenesis, cell homeostasis, proliferation, differentiation and death. TβRI, TβRII and TβRIII—TGF‐β receptor types—serine/threonine kinases induce heterotetrameric receptor complexes. TGF‐β can carry out apoptosis through small mothers against decapentaplegic (Smad)‐dependent and ‐independent pathways. TGF‐β also follows a non‐Smad pathway where it binds with different cytokine‐like p38, c‐Jun N‐terminal kinases, extracellular signal‐regulated kinase and phosphoinositide 3‐kinase and promotes transcriptional activity. In the nucleus, it regulates gene expression by binding with two types of receptors in the cell membrane with intrinsic serine/threonine kinase activity which is then conducted by intercellular Smad proteins. These are transcription factor that regulates gene expression. Created with BioRender.com
